GIP: pathway-derived functional interactions
Reactome functional interaction network. Organism: Homo sapiens.

GIP is acted on by [activation] FFAR1, GPR119.
GIP is acted on by [catalysis, same complex, shared input] GNAS, GNB1, GNG2.
GIP is acted on by [catalysis, shared input] ADORA2B.
GIP is acted on by [catalysis] DPP4, PCSK1, SEC11A, SEC11C, SPCS1, SPCS2, SPCS3.
GIP is acted on by [expression control] NR3C1, TCF7L2.
GIP is functionally linked, without direction, to [same complex, shared input] GIPR.